A pathway in Saccharomyces cerevisiae.

Interactions (the order is not curated; it follows the arrows of the diagram):
1. 3-methyl-2-oxobutanoate + (acetyl-CoA, H₂O) => (2S)-2-isopropylmalate + (Coenzyme A, H⁺) (catalysed by (LEU4, LEU9))
2. (2S)-2-isopropylmalate => (2R,3S)-3-isopropylmalate (catalysed by LEU1)
3. (2R,3S)-3-isopropylmalate + NAD+ => 4-methyl-2-oxopentanoate + (NADH, CO₂) (catalysed by LEU2)
4. 4-methyl-2-oxopentanoate + L-glutamate => L-leucine + 2-oxoglutarate (catalysed by (BAT1, BAT2))

Genes and proteins (6): BAT1, LEU4, BAT2, LEU9, LEU1, LEU2

Metabolites: Coenzyme A, L-leucine, L-glutamate, NADH, acetyl-CoA, 3-methyl-2-oxobutanoate, CO₂, H₂O, (2S)-2-isopropylmalate, NAD+, (2R,3S)-3-isopropylmalate, H⁺, 4-methyl-2-oxopentanoate, 2-oxoglutarate

This is the pathway: Leucine biosynthesis
Organism: Saccharomyces cerevisiae. WikiPathways WP180.
Classified as: leucine biosynthetic pathway; classic metabolic pathway

The biosynthesis of branched-chain amino acids (BCAA) in S. cerevisiae involves a common pathway that metabolizes pyruvate to valine or -ketobutyrate (derived from threonine) to isoleucine. This pathway occurs in the mitochondrion until the final step, where the immediate precursor to valine or isoleucine is converted to its respective amino acid either in the mitochondrion (via Bat1p) or the cytosol (via Bat2p). In a branch of the common pathway, valines immediate precursor can instead be converted to -isopropylmalate via -isopropylmalate synthase (Leu4p and Leu9p), which is subsequently exported to the cytosol and metabolized to leucine in three additional steps.

Many genes in the common pathway of BCAA biosynthesis are induced by Gcn4 in response to starvation for any amino acid. Additionally, the flow of substrates into valine, isoleucine, or leucine biosynthesis is controlled depending on the concentration of each of the three amino acids. Threonine deaminase (Ilv1p), which converts threonine to -ketobutyrate for isoleucine biosynthesis, is inhibited by high concentrations of isoleucine. This inhibition is reversed by valine; however, high concentrations of both isoleucine and valine will also result in inhibition. Acetohydroxyacid synthase (AHAS; Ilv2p), which catalyzes the first step in the common pathway of BCAA biosynthesis, is subject to feedback inhibition by valine. Likewise, -isopropylmalate synthase (Leu4p and Leu9p) is also feedback inhibited by its end product, leucine.

Description from YeastPathways superpathway of branched chain amino acid biosynthesis.
SOURCE: SGD pathways, http://pathway.yeastgenome.org/server.html

References:
- L-leucine biosynthesis YeastPathways. URL https://pathway.yeastgenome.org/YEAST/NEW-IMAGE?type=PATHWAY&object=LEUSYN-PWY-1
- Kohlhaw GB (2003) Leucine biosynthesis in fungi: entering metabolism through the back door. Microbiol Mol Biol Rev. PMID 12626680